Curated chemical-gene interactions, Comparative Toxicogenomics Database
Organism: Oryctolagus cuniculus

The compound results in increased phosphorylation of protein:
- AKT1 (PMID 17141266)

Interactions in context:
- the compound inhibits the reaction [FN1 protein results in increased expression of CAT mRNA] (PMID 15224151)
- the compound inhibits the reaction [PRL protein results in increased expression of CSN1S1 mRNA] (PMID 8472863)
- the compound inhibits the reaction [PRL protein results in increased secretion of CSN1S1 protein] (PMID 8472863)

Compound: Genistein (MeSH D019833)
